4-hydroxyphenylpyruvate dioxygenase (gene HPD, UniProt P32754, HMDBP00841, locus 12q24-qter); also called 4-hydroxyphenylpyruvic acid oxidase, 4HPPD, HPD, HPPDase

Organism: Homo sapiens
EC: 1.13.11.27, 2.1.1.348
General function: Involved in 4-hydroxyphenylpyruvate dioxygenase activity
Specific function: Key enzyme in the degradation of tyrosine.
Domains: Glyoxalase (PF00903)

Reactions:
reaction R01372 (experimental data)
reaction R02521 (experimental data)

Pathways:
Alkaptonuria (SMP00169); Disulfiram Action Pathway (SMP00429); Dopamine beta-hydroxylase deficiency (SMP00498); Hawkinsinuria (SMP00190); L-phenylalanine degradation; Monoamine oxidase-a deficiency (MAO-A) (SMP00533); Phenylalanine and Tyrosine Metabolism (SMP00008); Phenylalanine metabolism (map00360); Phenylketonuria (SMP00206); Tyrosine metabolism (map00350); Tyrosine metabolism (map00350); Tyrosinemia Type 2 (or Richner-Hanhart syndrome) (SMP00369); Tyrosinemia Type 3 (TYRO3) (SMP00370); Tyrosinemia Type I (SMP00218); Tyrosinemia, transient, of the newborn (SMP00494); Ubiquinone and other terpenoid-quinone biosynthesis (map00130)

Associated metabolites:
Fe2+; 4-Hydroxyphenylpyruvic acid; Phenylpyruvic acid; ortho-Hydroxyphenylacetic acid; Homogentisic acid; Oxygen; Carbon dioxide; Nitisinone (PMID 11752352, 15931360, 14668946, 12142814, 15931605, 18422479)

Gene Ontology:
Biological process: tyrosine catabolic process; L-phenylalanine catabolic process; cellular nitrogen compound metabolic process
Cellular component: endoplasmic reticulum membrane; cytosol; Golgi membrane
Function: 4-hydroxyphenylpyruvate dioxygenase activity; oxidoreductase activity, acting on single donors with incorporation of molecular oxygen, incorporation of two atoms of oxygen; catalytic activity; oxidoreductase activity; oxidoreductase activity, acting on single donors with incorporation of molecular oxygen
Molecular function: 4-hydroxyphenylpyruvate dioxygenase activity; metal ion binding
Process: metabolic process; cellular metabolic process; cellular amino acid and derivative metabolic process; cellular amino acid metabolic process; aromatic amino acid family metabolic process

References:
PMID 14702039, PMID 15489334, PMID 8504803, PMID 7851880, PMID 8521727, PMID 10942115, PMID 11073718